lupinate biosynthesis (MetaCyc pathway)

1 reaction in ModelSEED biochemistry, ordered through shared intermediates.

1. Zeatin + O-Acetyl-L-serine <=> Acetate + H+ + Lupinate
  O-Acetyl-L-serine acetate-lyase (adding N6-substituted adenine), rxn02247; EC 2.5.1.50

Classes: Cytokinin Biosynthesis; Plant Hormone Biosynthesis; Hormone Biosynthesis